CYP4A11 (cytochrome P450, family 4, subfamily A, polypeptide 11)
Signalling relations curated in SPIKE. Organism: Homo sapiens.

Upstream: PPARA activates (+) CYP4A11 by transcription regulation. Homologous to mouse CYP4A10